MNXR129345: diaminopropionate ammonia-lyase

Reaction: (R)-2,3-diaminopropanoate + H(+) + H2O = pyruvate + 2 NH4(+)
Mass and charge balanced.
EC numbers: 4.3.1.15 (diaminopropionate ammonia-lyase)

The same reaction in each source database:
- Rhea 52432: (R)-2,3-diaminopropanoate + H2O + H(+) = pyruvate + 2 NH4(+)
- SABIO-RK 9908: H2O + D-2,3-Diaminopropanoate = Pyruvate + 2 NH3
